3-deoxy-D-manno-octulosonate biosynthesis in Escherichia coli O6:K15:H31 (strain 536 / UPEC)

Class: Carbohydrate biosynthesis

Sub-pathway: 3-deoxy-D-manno-octulosonate from D-ribulose 5-phosphate
Step 2 of 3: 2-dehydro-3-deoxyphosphooctonate aldolase, gene kdsA (ECP_1263), UniProt Q0TIF5, EC 2.5.1.55
  D-arabinose 5-phosphate + phosphoenolpyruvate + H2O = 3-deoxy-alpha-D-manno-2-octulosonate-8-phosphate + phosphate [RHEA:14053]
  Location: Cytoplasm
  Evidence for the pathway: by sequence model
